E2F5 (Homo sapiens): relations recorded in Comparative Toxicogenomics Database
Pathway Commons computed the links between genes from records about chemicals. Many just mean that two genes share a chemical or a treatment in the cited papers.

E2F5 has its expression controlled by CYP3A4 [PMID 33884520]; EGF [PMID 24758408].
E2F5 has its state changed by CYP2A6 [PMID 16862215].
E2F5 is affected by 17beta-estradiol [PMID 24758408, 31614463]; Arsenic [PMID 11134558]; Arsenic Trioxide [PMID 17530438, 27829220]; CGP 52608 [PMID 28238834]; Enterolactone [PMID 19167446]; FR900359 [PMID 37730182]; Nicotine [PMID 16862215]; all-trans-retinoic acid [PMID 23724009, 33167477]; aristolochic acid A [PMID 33212167]; atrazine [PMID 22378314, 31315571]; azathioprine [PMID 22623647]; benzo[a]pyrene [PMID 27901495]; butanal [PMID 26079696]; cadmium atom [PMID 35301059]; carbamazepine [PMID 24752500]; carbaryl [PMID 27829164]; cisplatin [PMID 27392435]; copper(II) sulfate [PMID 19549813]; coumestrol [PMID 19167446]; curcumin [PMID 15713895]; cyclosporin A [PMID 20106945]; daunorubicin [PMID 12656675]; diclofenac [PMID 24752500]; emodin [PMID 16045814]; ethyl methanesulfonate [PMID 23649840].
E2F5 is affected by eugenol [PMID 15574415]; formaldehyde [PMID 20655997, 23649840]; hydrogen chloride [PMID 15046208]; methyl methanesulfonate [PMID 23649840]; methylparaben [PMID 31745603]; paclitaxel [PMID 15000894]; paracetamol [PMID 22230336]; perfluorononanoic acid [PMID 32588087]; phenobarbital [PMID 19159669]; potassium chromate [PMID 22714537]; quercetin [PMID 21632981, 23727915]; silver(1+) nitrate [PMID 22831968]; sodium arsenite [PMID 28589171]; temozolomide [PMID 31758290]; urethane [PMID 28818685]; valproic acid [PMID 25979313, 29154799].
E2F5 is in a complex with CDC25A; CDC6; RORA.